MNXR204693: reaction in the MetaNetX namespace

Reaction: 16alpha,17beta-estriol 16-O-(beta-D-glucuronate) + H2O = D-glucuronate + 16alpha,17beta-estriol
Mass and charge balanced.

The same reaction in each source database:
- VMH ESTRIOLGLC_GLCAASE: Water + 16-Glucuronide-estriol => h + D-glucuronate + estriol
- VMH ESTRIOLGLC_GLCAASEe: Water + 16-Glucuronide-estriol => D-glucuronate + h + estriol
- VMH ESTRIOLGLC_GLCAASEepp: Water + 16-Glucuronide-estriol => D-glucuronate + h + estriol
